Pentose Phosphate Pathway in Saccharomyces cerevisiae S288C
Subsystem of iND750, a genome-scale metabolic model of Saccharomyces cerevisiae S288C. It holds 13 reactions and 16 genes.

1. Deoxyribokinase, EC 2.7.1.15
   ATP + Deoxyribose -> 2-Deoxy-D-ribose 5-phosphate + ADP + H+  (cytosol)
   Genes: RBK1 [YCR036W]
   KEGG R02750; MetaNetX MNXR97781

2. Glucose 6 phosphate dehydrogenase  endoplasmic reticulum, EC 1.1.1.363, 1.1.1.49
   D-Glucose 6-phosphate + NADP+ -> 6-phospho-D-glucono-1,5-lactone + H+ + NADPH  (endoplasmic reticulum)
   Rhea 15842, 15843; KEGG R00835; MetaNetX MNXR99907

3. Phosphoglucomutase, EC 5.4.2.2, 5.4.2.8, 5.4.2.5
   D-Glucose 1-phosphate <-> D-Glucose 6-phosphate  (cytosol)
   Genes: PGM1 [YKL127W] or PGM2 [YMR105C]
   KEGG R08639; MetaNetX MNXR102548

4. Glucose 6-phosphate dehydrogenase, EC 1.1.1.363, 1.1.1.49
   D-Glucose 6-phosphate + NADP+ -> 6-phospho-D-glucono-1,5-lactone + H+ + NADPH  (cytosol)
   Genes: ZWF1 [YNL241C]
   Rhea 15842, 15843; KEGG R00835; MetaNetX MNXR99907

5. 6-phosphogluconolactonase, EC 3.1.1.31
   6-phospho-D-glucono-1,5-lactone + H2O -> 6-Phospho-D-gluconate + H+  (cytosol)
   Genes: SOL2 [YCR073W_A] or SOL1 [YNR034W] or SOL4 [YGR248W] or SOL3 [YHR163W]
   Rhea 12559, 12556; KEGG R02035; MetaNetX MNXR102539

6. Phosphogluconate dehydrogenase, EC 1.1.1.44, 1.1.1.351
   6-Phospho-D-gluconate + NADP+ -> CO2 + NADPH + D-Ribulose 5-phosphate  (cytosol)
   Genes: GND2 [YGR256W] or GND1 [YHR183W]
   Rhea 10116, 10117; KEGG R01528; MetaNetX MNXR100389

7. Ribulose 5-phosphate 3-epimerase, EC 5.1.3.1
   D-Ribulose 5-phosphate <-> D-Xylulose 5-phosphate  (cytosol)
   Genes: RPE1 [YJL121C]
   Rhea 13677, 13680; KEGG R01529; MetaNetX MNXR104083

8. Transketolase, EC 2.2.1.1
   Alpha-D-Ribose 5-phosphate + D-Xylulose 5-phosphate <-> Glyceraldehyde 3-phosphate + Sedoheptulose 7-phosphate  (cytosol)
   Genes: TKL2 [YBR117C] or TKL1 [YPR074C]
   MetaNetX MNXR104868

9. Transaldolase, EC 2.2.1.2
   Glyceraldehyde 3-phosphate + Sedoheptulose 7-phosphate <-> D-Erythrose 4-phosphate + D-Fructose 6-phosphate  (cytosol)
   Genes: TAL1 [YLR354C] or NQM1 [YGR043C]
   Rhea 17056, 17055; KEGG R01827; MetaNetX MNXR104715

10. Transketolase, EC 2.2.1.1
   D-Erythrose 4-phosphate + D-Xylulose 5-phosphate <-> D-Fructose 6-phosphate + Glyceraldehyde 3-phosphate  (cytosol)
   Genes: TKL1 [YPR074C] or TKL2 [YBR117C]
   Rhea 27627, 27628; KEGG R01830; MetaNetX MNXR104869

11. Ribose-5-phosphate isomerase, EC 5.3.1.6
   Alpha-D-Ribose 5-phosphate <-> D-Ribulose 5-phosphate  (cytosol)
   Genes: RKI1 [YOR095C]
   MetaNetX MNXR104084

12. Phosphopentomutase, EC 5.4.2.7, 5.4.2.2
   Alpha-D-Ribose 1-phosphate <-> Alpha-D-Ribose 5-phosphate  (cytosol)
   Genes: PGM2 [YMR105C] or PGM1 [YKL127W]
   MetaNetX MNXR103115

13. Ribokinase, EC 2.7.1.15
   ATP + D-Ribose -> ADP + H+ + Alpha-D-Ribose 5-phosphate  (cytosol)
   Genes: RBK1 [YCR036W]
   MetaNetX MNXR103431